MNXR172553: reaction in the MetaNetX namespace

Reaction: tazarotenic acid (MNXM161412) + H(+) (MNXM1) + O2 (MNXM735438) + NADPH (MNXM738702) = NADP(+) (MNXM5) + Tazarotenic acid sulfoxide (MNXM819723) + H2O (WATER)
Mass and charge balanced.
EC numbers: 1.14.13

The same reaction in each source database:
- SABIO-RK 14721: NADPH + O2 + Tazarotenic acid = H+ + H2O + NADP+ + Tazarotenic acid sulfoxide
